#  dTDP-fucosamine acetyltransferase (Lipopolysaccharide biosynthesis protein rffC, rffC, UniProt P27832)

Organism: Escherichia coli K-12
EC: 2.3.1.210

## Function
Involved in protein binding. Transaminase converting thymidine diphosphate(TDP)-4- keto-6-deoxy-D-glucose to TDP-4-amino-4,6-dideoxy-D-galactose, the immediate precursor of the ECA sugar TDP-Fuc4NAc.

## Reactions catalysed
Acetyl-CoA +  dTDP-thomosamine => TDP-Fuc4NAc + Coenzyme A + Hydrogen Ion
Acetyl-CoA + dTDP-D-Fucosamine => Coenzyme A + Hydrogen Ion + dTDP-4-acetamido-4,6-dideoxy-D-galactose